A KEGG ortholog group

The ortholog described above: TetR/AcrR family transcriptional regulator, regulator of siderophore biosynthetic gene cluster
KEGG ortholog K29207
